fenarimol
Pimephales promelas, Comparative Toxicogenomics Database, MeSH C033789

Fenarimol binds to protein:
- AR (PMID 15901916)

Fenarimol results in decreased activity of protein:
- CYP19A1A (PMID 15901916)
